AIG1: innate immunity interactions
Curated in InnateDB. Organism: Homo sapiens.

- AIG1 interacts with RCHY1 (physical association). coimmunoprecipitation, epithelial cell, embryonic kidney cell line, PMID 21988832; affinity chromatography technology, PMID 21988832